Automatic matches of the figure's words to Homo sapiens gene names (unchecked): RHD, RBX1, REL, CUL1, SKP1

Caption: Positive and negative domains regulating p100 processing. The tight control of p100 processing requires its DD as well as ARD, which serve as negative regulatory domains. The NRD, responsible for p100 inducible processing, contains a phospho-degron that is phosphorylated by IKKα and bound by βTrCP of the SCFβTrCP ubiquitin ligase complex.
Paper: Non-canonical NF-κB signaling pathway. Shao-Cong Sun. Cell Res. 2011 Jan;21(1):71-85. PMC3193406, Figure 2
Pathway figure: Positive and negative domains regulating p100 processing
